Caption: Models of Wnt11 signaling and of cell proliferation and competition in the developing mouse kidney. (A) Wnt11 signals via Fz4 through both the canonical and noncanonical Wnt pathways, but via Fz8 only through the noncanonical pathway. (B) Inverted pyramids show several rounds of cell division during ureteric bud development. Time proceeds from bottom to top in each panel, and the relative rates of cell proliferation are reflected in the time between cell divisions. In WT kidneys (upper left) and in genetically mosaic kidneys (upper right), in which AP+ cells (green) are phenotypically WT, cell proliferation is rapid and only a relatively weak kidney size-dependent growth-promoting signal further augments proliferation (thin curved arrow). In Fz4−/− or Fz4−/−;Fz8−/− kidneys (lower left), reduced Wnt signaling leads to reduced cell proliferation, but this is partially compensated by strong activation of a kidney size-dependent growth-promoting signal (thick curved arrow). In genetically mosaic kidneys (lower right) in which marked cells (red) are Fz4−/− or Fz4−/−;Fz8−/−, the higher proliferation rate of phenotypically WT Fz4+/− or Fz4+/−;Fz8−/− cells eventually leads to a predominantly WT ureteric bud. In this last situation, the model predicts that the kidney size-dependent growth-promoting signal would be only modestly activated (medium arrow), leaving the Fz4−/− or Fz4−/−;Fz8−/− cells to proliferate at a greatly reduced rate. In each of the two right-hand diagrams, the small arrow points to the founder cell in the clone of Cre-recombined cells.
Paper: Genetic mosaic analysis reveals a major role for frizzled 4 and frizzled 8 in controlling ureteric growth in the developing kidney. Xin Ye, et al. Development. 2011 Mar 15;138(6):1161-1172. PMC3042871, Fig. 8
Pathway figure: Models of Wnt11 signaling and of cell proliferation and competition in the developing mouse kidney
